alkaline metalloproteinase precursor (aprA, PA1249)

Organism: Pseudomonas aeruginosa PAO1
Location: Extracellular
General function: proteolysis, positive regulation of sodium ion transport, pathogenesis, negative regulation of complement activation, lectin pathway, negative regulation of complement activation, classical pathway
Specific function: metalloendopeptidase activity, peptidase activity, metallopeptidase activity, zinc ion binding, calcium ion binding

Gene Ontology:
Component: extracellular space
Function: metalloendopeptidase activity; peptidase activity; metallopeptidase activity; zinc ion binding; calcium ion binding
Process: proteolysis; positive regulation of sodium ion transport; pathogenesis; negative regulation of complement activation, lectin pathway; negative regulation of complement activation, classical pathway